MNXR136752: reaction in the MetaNetX namespace

Reaction: (2E)-geranyl diphosphate (MNXM100) = (-)-car-3-ene (MNXM735761)
Not balanced or not checked.
Compounds:
- (2E)-geranyl diphosphate (MNXM100; chebi:58057), C10H17O7P2, charge -3, SMILES CC(C)=CCC/C(C)=C/COP(=O)([O-])OP(=O)([O-])[O-]
- (-)-car-3-ene (MNXM735761; chebi:3381), C10H16, charge 0, SMILES CC1=CC[C@H]2[C@@H](C1)C2(C)C

The same reaction in each source database:
- ModelSEED rxn11905: Geranyldiphosphate = Car-3-ene
